ATP-dependent DNA helicase Q5 (gene RECQL5, UniProt O94762, HMDBP11908, locus 17q25); also called DNA helicase, RecQ-like type 5, RecQ protein-like 5, RecQ5

Organism: Homo sapiens
EC: 5.6.2.4
Specific function: May have an important role in DNA metabolism.
Domains: RecQ5 (PF06959)

Associated metabolites
Adenosine triphosphate; Water; ADP; Phosphate

Gene Ontology
Biological process: DNA recombination; DNA repair
Cellular component: nucleolus; DNA-directed RNA polymerase II, holoenzyme; nuclear membrane; cytoplasm
Molecular function: nucleic acid binding; ATP binding; DNA helicase activity; ATP-dependent helicase activity